Organism: Homo sapiens

Regulation collected from pathway and interaction resources:
BMPR1A (Bone morphogenetic protein receptor type-1A) acts on [this gene product] [CellCall, Cui2007, HINT, HPRD, PhosphoPoint, SPIKE; PMID 18070108, 7791754, 8006002, 8605097, 16189514]
ACVR1 (Activin receptor type-1) acts on [this gene product] [HINT, HPRD, PhosphoPoint, SPIKE, Wang; PMID 18070108, 8006002, 16189514]
ACVR2A (Activin receptor type-2A) acts on [this gene product] [BioGRID, HINT, HPRD, PhosphoPoint; PMID 12667445, 18070108, 9748228]
BMPR1B (Bone morphogenetic protein receptor type-1B) acts on [this gene product] [CellCall, Cui2007, HINT, HPRD, PhosphoPoint; PMID 18070108, 8006002, 8605097]
BMPR2 (Bone morphogenetic protein receptor type-2) acts on [this gene product] [CellCall, DIP, HINT, HPRD, InnateDB, PhosphoPoint, Wang; PMID 7644468, 18342887, 7791754]
NOG (Noggin) inhibits [this gene product] [CellChatDB-cofactors, HINT, HPRD, KEGG-MEDICUS, Lit-BM-17, SIGNOR, SPIKE, Wang; PMID 12478285, 8570652, 17145710]
SOSTDC1 (Sclerostin domain-containing protein 1) inhibits [this gene product] [HPRD, Wang; PMID 14623234, 15020244]
ACVR2B (Activin receptor type-2B) acts on [this gene product] [HPRD, PhosphoPoint; PMID 9748228]
[this gene product] ([this gene product]) activates [this gene product] [SIGNOR; PMID 11178121]
CREB1 (Cyclic AMP-responsive element-binding protein 1) activates [this gene product] [SPIKE; PMID 20864035]
MIR22HG (Putative uncharacterized protein encoded by MIR22HG) inhibits [this gene product] [SPIKE; PMID 19011694]
MYC (Myc proto-oncogene protein) activates [this gene product] [SPIKE; PMID 17093053]
Signalling regulators without a cited paper, each activates [this gene product]: BMP1, BMP2, GDF5, GLI1, GLI2, GLI3, NPPC, SOX5, SP7 [Wang]
Signalling regulators without a cited paper, each inhibits [this gene product]: BMP3, LEFTY1, LEFTY2 [CellChatDB-cofactors]; CHRD [CellChatDB-cofactors, KEGG-MEDICUS, Wang]; GREM1, GREM2, NBL1 [CellChatDB-cofactors, KEGG-MEDICUS]; SMAD1 [Wang]
AR (Androgen receptor) regulates transcription of [this gene product] [HTRIdb; PMID 20610535]
HAND2 (Heart- and neural crest derivatives-expressed protein 2) represses transcription of [this gene product] [GOA; PMID 24161931]
HDAC2 (Histone deacetylase 2) represses transcription of [this gene product] [TRRUST; PMID 17452977]
LDB1 (LIM domain-binding protein 1) induces transcription of [this gene product] [TRRUST; PMID 17452977]
LMO4 (LIM domain transcription factor LMO4) activates (majority of sources) or inhibits [this gene product] [TRRUST; PMID 17452977]
POU5F1+SOX17 complex induces transcription of [this gene product] [SIGNOR; PMID 31583686]
SP1 (Transcription factor Sp1) induces transcription of [this gene product] [ExTRI, GEREDB, NTNU.Curated; PMID 20375015]
TCF4 (Transcription factor 4) represses transcription of [this gene product] [Pavlidis2021; PMID 27752241]
VDR (Vitamin D3 receptor) induces transcription of [this gene product] [ExTRI, NTNU.Curated; PMID 21842277]
YBX1 (Y-box-binding protein 1) induces transcription of [this gene product] [ExTRI, NTNU.Curated; PMID 21308742]
hsa-miR-542-3p targets the mRNA of [this gene product] [miRTarBase, ncRDeathDB; PMID 24503542, 26610487, 31829291]
hsa-miR-22-3p targets the mRNA of [this gene product] [miRTarBase, miRecords; PMID 19011694, 24163368]
hsa-miR-342-3p targets the mRNA of [this gene product] [miRTarBase; PMID 21172025]
hsa-miR-34a targets the mRNA of [this gene product] [miRTarBase; PMID 23226240]
Small molecules without a cited paper, each acts on [this gene product]: 126941, 2723601, 30323, 31703, 5743, 5865, 5978, 6253 [CancerDrugsDB]
Binding partners, no direction known: KRTAP10-8 [HuRI, InnateDB; PMID 25416956]; KRTAP5-9 [HuRI, InnateDB; PMID 25416956]; NOTCH2NLA [HuRI, InnateDB; PMID 25416956]; TRIM27 [HuRI, InnateDB, IntAct; PMID 25416956, 31515488, 32296183]

Intercellular roles and location: ecm, extracellular, intracellular, ligand, secreted
SignaLink pathways: TGF

Target: BMP7
Identifier: P18075
Protein name: Bone morphogenetic protein 7